MNXR99440: fatty acid synthase - tri-methyl cerotic acid

Reaction: (S)-methylmalonyl-CoA (MNXM1107904) + Dimethyl lignoceric acid (MNXM7310) + 2 NADPH (MNXM738702) = CO2 (MNXM13) + 2 NADP(+) (MNXM5) + CoA (MNXM727276) + Tri-methyl hexacosanoate (MNXM7836) + H2O (WATER)
Not balanced or not checked.
Compounds:
- (S)-methylmalonyl-CoA (MNXM1107904; chebi:57327), C25H35N7O19P3S, charge -5, SMILES C[C@@H](C(=O)[O-])C(=O)SCCNC(=O)CCNC(=O)[C@H](O)C(C)(C)COP(=O)([O-])OP(=O)([O-])OC[C@H]1O[C@@H](N2C=NC3=C2N=CN=C3N)[C@H](O)[C@@H]1OP(=O)([O-])[O-]
- Dimethyl lignoceric acid (MNXM7310; biggM:dmlgnc)
- NADPH (MNXM738702; chebi:57783), C21H26N7O17P3, charge -4, SMILES NC(=O)C1=CN([C@@H]2O[C@H](COP(=O)([O-])OP(=O)([O-])OC[C@H]3O[C@@H](N4C=NC5=C4N=CN=C5N)[C@H](OP(=O)([O-])[O-])[C@@H]3O)[C@@H](O)[C@H]2O)C=CC1
- CO2 (MNXM13; chebi:16526), CO2, charge 0, SMILES O=C=O
- NADP(+) (MNXM5; chebi:58349), C21H25N7O17P3, charge -3, SMILES NC(=O)C1=CC=C[N+]([C@@H]2O[C@H](COP(=O)([O-])OP(=O)([O-])OC[C@H]3O[C@@H](N4C=NC5=C4N=CN=C5N)[C@H](OP(=O)([O-])[O-])[C@@H]3O)[C@@H](O)[C@H]2O)=C1
- CoA (MNXM727276; chebi:57287), C21H32N7O16P3S, charge -4, SMILES CC(C)(COP(=O)([O-])OP(=O)([O-])OC[C@H]1O[C@@H](N2C=NC3=C2N=CN=C3N)[C@H](O)[C@@H]1OP(=O)([O-])[O-])[C@@H](O)C(=O)NCCC(=O)NCCS
- Tri-methyl hexacosanoate (MNXM7836; biggM:tmhexc)
- H2O (WATER; mnx:WATER), H2O, charge 0, SMILES [H]O[H]

The same reaction in each source database:
- BiGG FASm260: CO2 CO2 + Coenzyme A + H2O H2O + 2 Nicotinamide adenine dinucleotide phosphate + Tri-methyl hexacosanoate = 3 H+ + (S)-Methylmalonyl-CoA + 2 Nicotinamide adenine dinucleotide phosphate - reduced + Dimethyl lignoceric acid
- ModelSEED rxn10715 (fatty acid synthase - tri-methyl cerotic acid; FASm260): 2 NADPH + 3 H+ + D-methylmalonyl-CoA + dimethyl lignoceric acid = H2O + 2 NADP + CoA + CO2 + tri-methyl hexacosanoate
